# uterocalin
KEGG ortholog K27350
Symbol: P19
